streptozotocin biosynthesis (MetaCyc pathway; reactions matched in BKMS-react)

- arginine Nomega-methyltransferase (EC 2.1.1.381): S-adenosyl-L-methionine + L-arginine = S-adenosyl-L-homocysteine + Nomega-methyl-L-arginine
   note: natural substrates
   ids: MetaCyc RXN-22539; BRENDA BR53352
- no enzyme assigned: Ndelta-hydroxy-Nomega-methyl-Nomega'-nitroso-L-citrulline + alpha-D-glucosamine + oxidized electron carrier = streptozotocin + L-glutamine + reduced two electron carrier + H+
   note: natural substrates, generic
   ids: MetaCyc RXN-22540
- nitrosourea synthase (EC 1.14.13.250): Nomega-methyl-L-arginine + 2 NADH + 2 H+ + 3 O2 = Ndelta-hydroxy-Nomega-methyl-Nomega-nitroso-L-citrulline + 2 NAD+ + 3 H2O
   note: natural substrates
   ids: MetaCyc RXN-22538; BRENDA BR53343
Gene names in square brackets are Swiss-Prot proteins with that EC number.